Pathway figure: Colonic Epithelial PHLPP2 Deficiency Promotes Colonic Epithelial Pyroptosis by Activating the NFKB Signaling Pathway
Paper: Colonic Epithelial PHLPP2 Deficiency Promotes Colonic Epithelial Pyroptosis by Activating the NF-κB Signaling Pathway. De-feng Li, et al. Oxid Med Cell Longev. 2021;2021:5570731. PMC8363454, F6
Text mining of the figure suggests these Homo sapiens genes: TOLLIP, PHLPP2, TIRAP, RAC1, CASP1

Caption: Schematic illustration. PHLPP2 depletion activates NF-κB signaling activation, induces IEC pyroptosis, and exacerbates colonic inflammation in UC.
